Equation: (2S)-naringenin + UDP-alpha-D-glucose = (2S)-naringenin 7-O-beta-D-glucoside + UDP + H(+)
Participants:
- (2S)-naringenin [(S)-naringenin]: CHEBI:17846; formula C15H12O5, charge 0; SMILES O=C1C[C@@H](c2ccc(O)cc2)Oc2cc(O)cc(O)c21
- UDP-alpha-D-glucose [UDP-α-D-glucose(2−)]: CHEBI:58885; formula C15H22N2O17P2, charge -2; SMILES O=c1ccn([C@@H]2O[C@H](COP(=O)([O-])OP(=O)([O-])O[C@H]3O[C@H](CO)[C@@H](O)[C@H](O)[C@H]3O)[C@@H](O)[C@H]2O)c(=O)[nH]1
- (2S)-naringenin 7-O-beta-D-glucoside [naringenin 7-O-β-D-glucoside]: CHEBI:28327; formula C21H22O10, charge 0; SMILES O=C1C[C@@H](c2ccc(O)cc2)Oc2cc(O[C@@H]3O[C@H](CO)[C@@H](O)[C@H](O)[C@H]3O)cc(O)c21
- UDP [UDP(3−)]: CHEBI:58223; formula C9H11N2O12P2, charge -3; SMILES O=c1ccn([C@@H]2O[C@H](COP(=O)([O-])OP(=O)([O-])[O-])[C@@H](O)[C@H]2O)c(=O)[nH]1
- H(+) [hydron]: CHEBI:15378; formula H, charge 1; SMILES [H+]
Reaction SMILES (left to right): O=C1C[C@@H](C2=CC=C(O)C=C2)OC2=CC(O)=CC(O)=C12.O=C1C=CN([C@@H]2O[C@H](COP(=O)([O-])OP(=O)([O-])O[C@H]3O[C@H](CO)[C@@H](O)[C@H](O)[C@H]3O)[C@@H](O)[C@H]2O)C(=O)N1>>O=C1C[C@@H](C2=CC=C(O)C=C2)OC2=C1C(O)=CC(O[C@@H]1O[C@H](CO)[C@@H](O)[C@H](O)[C@H]1O)=C2.O=C1C=CN([C@@H]2O[C@H](COP(=O)([O-])OP(=O)([O-])[O-])[C@@H](O)[C@H]2O)C(=O)N1.[H+]
Status: approved, chemically balanced.

Enzymes curated in Swiss-Prot (3 proteins, 3 organisms):
- Homo sapiens (Human): UGT3A2 (Q3SY77; experimental; PMID:21088224)
- Malus domestica (Apple) (Pyrus malus): UGT75L17 (A7MAS5; physiological direction left-to-right; experimental; PMID:27316677)
- Mus musculus (Mouse): Ugt3a2 (Q8JZZ0; by similarity)

Literature: PMID:27316677, PMID:2171434

Enzyme classification: EC 2.4.1.185, flavanone 7-O-beta-glucosyltransferase
Cross-references: MetaCyc RXN-5381; KEGG R02897
Rhea entry RHEA:65152.
